Organism: Synechococcus sp. (strain CC9311)

Sub-pathway: L-histidine from 5-phospho-alpha-D-ribose 1-diphosphate
Step 4 of 9: 1-(5-phosphoribosyl)-5-[(5-phosphoribosylamino)methylideneamino] imidazole-4-carboxamide isomerase, gene hisA (sync_1723), UniProt Q0I9E5, EC 5.3.1.16
  1-(5-phospho-beta-D-ribosyl)-5-[(5-phospho-beta-D-ribosylamino)methylideneamino]imidazole-4-carboxamide = 5-[(5-phospho-1-deoxy-D-ribulos-1-ylimino)methylamino]-1-(5-phospho-beta-D-ribosyl)imidazole-4-carboxamide [RHEA:15469]
  Location: Cytoplasm
  Evidence for the pathway: by sequence model
Step 5 of 9: Imidazole glycerol phosphate synthase subunit HisF, gene hisF (sync_0698), UniProt Q0ICA6, EC 4.3.2.10
  5-[(5-phospho-1-deoxy-D-ribulos-1-ylimino)methylamino]-1-(5-phospho-beta-D-ribosyl)imidazole-4-carboxamide + L-glutamine = D-erythro-1-(imidazol-4-yl)glycerol 3-phosphate + 5-amino-1-(5-phospho-beta-D-ribosyl)imidazole-4-carboxamide + L-glutamate + H(+) [RHEA:24793]
  Location: Cytoplasm
  Evidence for the pathway: by sequence model
Step 6 of 9: Imidazoleglycerol-phosphate dehydratase, gene hisB (sync_0260), UniProt Q0IDH6, EC 4.2.1.19
  D-erythro-1-(imidazol-4-yl)glycerol 3-phosphate = 3-(imidazol-4-yl)-2-oxopropyl phosphate + H2O [RHEA:11040]
  Location: Cytoplasm
  Evidence for the pathway: by sequence model

Pathway: L-histidine biosynthesis (amino-acid biosynthesis) in Synechococcus sp. (strain CC9311).
